# YWHAZ (tyrosine 3-monooxygenase/tryptophan 5-monooxygenase activation protein zeta)

Organism: Homo sapiens
Source: CollecTRI2
Regulator class: candidate transcription cofactor
Content: signed links from curated resources and from text mining of abstracts (ExTRI2); counts in brackets are statements of an increase or a decrease

Activated targets (67):
- HIF1A (hypoxia inducible factor 1 subunit alpha): ExTRI2 (6 up, 0 down); PMID 26884855, 26910835, 27806334, 29439255
- EGFR (epidermal growth factor receptor): ExTRI2; PMID 15225635
- PRKCE (protein kinase C epsilon): ExTRI2; PMID 19662078
- SMAD3 (SMAD family member 3): ExTRI2; PMID 20082218
- PTPN1 (protein tyrosine phosphatase non-receptor type 1): ExTRI2; PMID 31873221
- ATG5 (autophagy related 5): ExTRI2; PMID 33416155
- MMP9 (matrix metallopeptidase 9): ExTRI2; PMID 25251599
- CEBPA (CCAAT enhancer binding protein alpha): ExTRI2; PMID 26220403
- CTNNB1 (catenin beta 1): ExTRI2 (5 up, 0 down); PMID 24721736, 15492215, 28981108, 15655376, 25079689
- SERPINE1 (serpin family E member 1): ExTRI2; PMID 25251599
- FOXM1 (forkhead box M1): ExTRI2; PMID 25213081, 21707964, 23318431, 29371981
- MAPK1 (mitogen-activated protein kinase 1): ExTRI2; PMID 16413928
- VEGFA (vascular endothelial growth factor A): ExTRI2; PMID 27806334
- SUFU (SUFU negative regulator of hedgehog signaling): ExTRI2; PMID 29371981
- PTHLH (parathyroid hormone like hormone): ExTRI2; PMID 25670079
- RUNX2 (RUNX family transcription factor 2): ExTRI2; PMID 30151091
- MYC (MYC proto-oncogene, bHLH transcription factor): ExTRI2 (2 up, 0 down); PMID 28981108, 31610265
- CDKN1A (cyclin dependent kinase inhibitor 1A): ExTRI2; PMID 20952396, 24708873
- NUP62 (nucleoporin 62): ExTRI2; PMID 29940752
- ZEB2 (zinc finger E-box binding homeobox 2): ExTRI2; PMID 19732720
- AQP2 (aquaporin 2): ExTRI2; PMID 26645691
- ATG16L1 (autophagy related 16 like 1): ExTRI2; PMID 29422997
- IL6 (interleukin 6): ExTRI2; PMID 32968020
- MUC1 (mucin 1, cell surface associated): ExTRI2 (2 up, 0 down); PMID 28901525
- BIRC5 (baculoviral IAP repeat containing 5): ExTRI2; PMID 21707964
- BCL2 (BCL2 apoptosis regulator): ExTRI2 (3 up, 0 down); PMID 23998576, 31856438, 24603438, 26497387
- PLCG2 (phospholipase C gamma 2): ExTRI2; PMID 30125683
- CDC25B (cell division cycle 25B): ExTRI2; PMID 21707964
- AR (androgen receptor): ExTRI2; PMID 22904106, 34697370
- DAAM1 (dishevelled associated activator of morphogenesis 1): ExTRI2; PMID 34453038
- PPARG (peroxisome proliferator activated receptor gamma): ExTRI2; PMID 26220403, 29530978
- LDHA (lactate dehydrogenase A): ExTRI2 (6 up, 0 down); PMID 27150057, 28325773, 31610265
- PIK3R1 (phosphoinositide-3-kinase regulatory subunit 1): ExTRI2 (2 up, 1 down); PMID 21743495, 25645340, 10887121
- BDNF (brain derived neurotrophic factor): ExTRI2 (2 up, 0 down); PMID 22069327, 34115908
- TICAM1 (TIR domain containing adaptor molecule 1): ExTRI2 (2 up, 0 down); PMID 27058640
- KSR2 (kinase suppressor of ras 2): ExTRI2; PMID 35468812
- C16orf82 (chromosome 16 open reading frame 82): ExTRI2 (2 up, 0 down); PMID 33222276
- TCF4 (transcription factor 4): ExTRI2; PMID 23359526
- COLQ (collagen like tail subunit of asymmetric acetylcholinesterase): ExTRI2; PMID 16944201
- AURKB (aurora kinase B): ExTRI2; PMID 21707964
- SLC2A1 (solute carrier family 2 member 1): ExTRI2; PMID 31610265
- CUL1 (cullin 1): ExTRI2; PMID 31222857
- CDKN1B (cyclin dependent kinase inhibitor 1B): ExTRI2; PMID 26220403
- CCND1 (cyclin D1): ExTRI2 (5 up, 0 down); PMID 37657586, 31856438, 28981108, 31610265, 29441884
- RAC1 (Rac family small GTPase 1): ExTRI2 (7 up, 0 down); PMID 21302295, 22808202, 21868386, 28465528, 27588399
- IFNG (interferon gamma): ExTRI2 (2 up, 0 down); PMID 31396202
- TH (tyrosine hydroxylase): ExTRI2 (4 up, 0 down); PMID 19289463, 32668300, 24301645
- AKT1 (AKT serine/threonine kinase 1): ExTRI2 (5 up, 0 down); PMID 22808202, 29439255, 29387222, 30656845, 27588399
- RHOA (ras homolog family member A): ExTRI2 (3 up, 0 down); PMID 26906158, 28465528, 34453038
- ARFGEF1 (ARF guanine nucleotide exchange factor 1): ExTRI2; PMID 36562883
- BECN1 (beclin 1): ExTRI2; PMID 31709727, 33416155
- SNAI1 (snail family transcriptional repressor 1): ExTRI2 (4 up, 0 down); PMID 27554601, 30656845, 37439554, 25251599, 27409422
- SLC2A3 (solute carrier family 2 member 3): ExTRI2; PMID 28325773
- MIR126 (microRNA 126): ExTRI2 (2 up, 0 down); PMID 29118970
- IL17A (interleukin 17A): ExTRI2 (2 up, 0 down); PMID 31396202
- MCL1 (MCL1 apoptosis regulator, BCL2 family member): ExTRI2; PMID 24603438
- GLP1R (glucagon like peptide 1 receptor): ExTRI2; PMID 35867787
- HNF1A (HNF1 homeobox A): ExTRI2; PMID 23603156
- DDIT3 (DNA damage inducible transcript 3): ExTRI2 (3 up, 0 down); PMID 25854777
- PLD1 (phospholipase D1): ExTRI2; PMID 17853892
- PLK1 (polo like kinase 1): ExTRI2; PMID 21707964
- ABCB1 (ATP binding cassette subfamily B member 1): ExTRI2; PMID 24603438
- GSK3B (glycogen synthase kinase 3 beta): ExTRI2; PMID 27409422
- TIAM1 (TIAM Rac1 associated GEF 1): ExTRI2; PMID 27588399
- CYGB (cytoglobin): ExTRI2; PMID 34035373
- CASP3 (caspase 3): ExTRI2; PMID 31856438
- PRRT2 (proline rich transmembrane protein 2): ExTRI2; PMID 7488074, 22279540

Repressed targets (25):
- DCTN6 (dynactin subunit 6): ExTRI2; PMID 29387222
- S1PR2 (sphingosine-1-phosphate receptor 2): ExTRI2; PMID 29458005
- HRK (harakiri, BCL2 interacting protein): ExTRI2; PMID 23354124
- NOX1 (NADPH oxidase 1): ExTRI2 (0 up, 3 down); PMID 17913709, 22237206, 20046221
- PIK3C3 (phosphatidylinositol 3-kinase catalytic subunit type 3): ExTRI2; PMID 20885446
- FOXO1 (forkhead box O1): ExTRI2; PMID 35712251, 26363783
- XBP1 (X-box binding protein 1): ExTRI2; PMID 23359526
- PRKAA2 (protein kinase AMP-activated catalytic subunit alpha 2): ExTRI2; PMID 22575644
- CDH1 (cadherin 1): ExTRI2 (1 up, 4 down); PMID 32236580, 19732720
- MIR613 (microRNA 613): ExTRI2; PMID 29551505
- TP53 (tumor protein p53): ExTRI2 (0 up, 3 down); PMID 18339856, 28861322, 27167196, 25670079
- GPX1 (glutathione peroxidase 1): ExTRI2; PMID 20679398
- HMOX1 (heme oxygenase 1): ExTRI2 (1 up, 2 down); PMID 30606233
- BTK (Bruton tyrosine kinase): ExTRI2; PMID 23754751
- SFN (stratifin): ExTRI2; PMID 25670079
- BBC3 (BCL2 binding component 3): ExTRI2 (0 up, 2 down); PMID 23354124
- YAP1 (Yes1 associated transcriptional regulator): ExTRI2 (2 up, 1 down); PMID 35840657, 27334574, 29069755, 31076568
- RAF1 (Raf-1 proto-oncogene, serine/threonine kinase): ExTRI2; PMID 9261098, 24023871, 9360956, 30515494
- CAT (catalase): ExTRI2 (0 up, 2 down); PMID 20679398
- SYP (synaptophysin): ExTRI2 (2 up, 2 down); PMID 24367683
- GCG (glucagon): ExTRI2; PMID 27167773
- BAX (BCL2 associated X, apoptosis regulator): ExTRI2; PMID 31856438
- CDKN2B (cyclin dependent kinase inhibitor 2B): ExTRI2; PMID 20082218
- MAT1A (methionine adenosyltransferase 1A): ExTRI2 (0 up, 2 down); PMID 34349244
- ESR1 (estrogen receptor 1): ExTRI2; PMID 26896688

Targets with no sign in the literature, given a positive sign by the database's default rules (23):
- CASP2 (caspase 2): ExTRI2; PMID 21884983
- CDC25C (cell division cycle 25C): ExTRI2; PMID 24023871
- CDKN2A (cyclin dependent kinase inhibitor 2A): ExTRI2; PMID 27167196
- CFL1 (cofilin 1): ExTRI2; PMID 15660133
- CXCL1 (C-X-C motif chemokine ligand 1): ExTRI2; PMID 32968020
- DSTN (destrin, actin depolymerizing factor): ExTRI2; PMID 15660133
- GAPDH (glyceraldehyde-3-phosphate dehydrogenase): ExTRI2; PMID 36627346
- GNRH1 (gonadotropin releasing hormone 1): ExTRI2; PMID 35507843
- GP1BA (glycoprotein Ib platelet subunit alpha): ExTRI2; PMID 19875727, 8631758, 22733027
- ITGAM (integrin subunit alpha M): ExTRI2; PMID 27974454
- LPIN1 (lipin 1): ExTRI2; PMID 29530978
- MAPT (microtubule associated protein tau): ExTRI2; PMID 35381286, 30515494
- MIR375 (microRNA 375): ExTRI2; PMID 31199037
- OXTR (oxytocin receptor): ExTRI2; PMID 33386589
- PCK1 (phosphoenolpyruvate carboxykinase 1): ExTRI2; PMID 35712251
- PPIB (peptidylprolyl isomerase B): ExTRI2; PMID 36627346
- PTK6 (protein tyrosine kinase 6): ExTRI2; PMID 6552977
- ROR1 (ROR family WNT receptor 1): ExTRI2; PMID 28465528
- SLC6A3 (solute carrier family 6 member 3): ExTRI2; PMID 24301645
- SSH1 (slingshot protein phosphatase 1): ExTRI2; PMID 19371722
- TRAF3 (TNF receptor associated factor 3): ExTRI2; PMID 8637718
- TRPM8 (transient receptor potential cation channel subfamily M member 8): ExTRI2; PMID 35665750
- VWF (von Willebrand factor): ExTRI2; PMID 24885696
